Glycine, serine and threonine metabolism; rn01100 Metabolic pathways; rn01120 Microbial metabolism in diverse environments; rn01210 2-Oxocarboxylic acid metabolism; rn01230 Biosynthesis of amino acids in Acinetobacter baumannii ATCC 19606 = CIP 70.34 = JCM 6841
Subsystem of Curated model of A. baumannii ATCC 19606 (BioModels MODEL2406250008), a genome-scale metabolic model of Acinetobacter baumannii ATCC 19606 = CIP 70.34 = JCM 6841. It holds 1 reaction and 1 gene.

1. L-2,4-diaminobutyrate:2-oxoglutarate 4-aminotransferase, EC 2.6.1.76, 2.6.1.-
   L-Glutamate + L-Aspartate 4-semialdehyde -> 2-Oxoglutarate + L-2,4-Diaminobutanoate  (cytoplasm)
   Genes: PROKKA_02117